trehalose metabolic process (GO:0005991)
GO-CAM causal activity model. Organism: Schizosaccharomyces pombe.
Gene products: SPAC22F8.05, gal10, ntp1, pgm1, tpp1, tps1, tps2, tps3, uge1

Steps, upstream to downstream:
1. phosphoglucomutase activity, enabled by pgm1 [GO_REF:0000033]
   alpha-D-glucose 1-phosphate(2-) (located in cytosol) => alpha-D-glucose 6-phosphate(2-) (located in cytosol) [GO_REF:0000033]
   occurs in: cytosol [GO_REF:0000033, PMID 16823372]
   part of: beta-D-galactose catabolic process via UDP-galactose, Leloir pathway [GO_REF:0000111]

2. enzyme regulator activity, enabled by tps3 (part of alpha,alpha-trehalose-phosphate synthase complex (UDP-forming)) [GO_REF:0000024]
   occurs in: cytosol [PMID 16823372]
   part of: trehalose biosynthetic process [GO_REF:0000024, GO_REF:0000033]
   is causally upstream of, positive effect (+) step 4 (tps1 alpha,alpha-trehalose-phosphate synthase (UDP-forming) activity) [GO_REF:0000024]

3. enzyme regulator activity, enabled by SPAC22F8.05 (part of alpha,alpha-trehalose-phosphate synthase complex (UDP-forming)) [GO_REF:0000024]
   occurs in: cytosol [PMID 16823372]
   part of: trehalose biosynthetic process [GO_REF:0000024, GO_REF:0000033]
   is causally upstream of, positive effect (+) step 4 (tps1 alpha,alpha-trehalose-phosphate synthase (UDP-forming) activity) [GO_REF:0000024]

4. alpha,alpha-trehalose-phosphate synthase (UDP-forming) activity, enabled by tps1 (part of alpha,alpha-trehalose-phosphate synthase complex (UDP-forming)) [GO_REF:0000033, PMID 10223994, PMID 8021171]
   alpha-D-glucose 6-phosphate(2-) (located in cytosol) + UDP-alpha-D-glucose(2-) (located in cytosol) => UDP(3-) (located in cytosol) + alpha,alpha-trehalose 6-phosphate(2-) (located in cytosol) [GO_REF:0000033, PMID 10223994, PMID 8021171]
   occurs in: cytosol [PMID 16823372]
   part of: trehalose biosynthetic process [GO_REF:0000033, PMID 8021171, PMID 9729425]

5. trehalose-phosphatase activity, enabled by tpp1 (part of alpha,alpha-trehalose-phosphate synthase complex (UDP-forming)) [GO_REF:0000033, PMID 11004189]
   alpha,alpha-trehalose 6-phosphate(2-) (located in cytosol) => alpha,alpha-trehalose (located in cytosol) [GO_REF:0000033, PMID 11004189]
   occurs in: cytosol [GO_REF:0000111]
   part of: trehalose biosynthetic process [GO_REF:0000033, PMID 11004189]

6. trehalose-phosphatase activity, enabled by tps2 (part of alpha,alpha-trehalose-phosphate synthase complex (UDP-forming)) [GO_REF:0000033]
   alpha,alpha-trehalose 6-phosphate(2-) (located in cytosol) => alpha,alpha-trehalose (located in cytosol) [GO_REF:0000033]
   occurs in: cytosol [PMID 16823372]
   part of: trehalose biosynthetic process [GO_REF:0000024, GO_REF:0000033]

7. alpha,alpha-trehalase activity, enabled by ntp1 [GO_REF:0000033, PMID 10223994, PMID 12153582, PMID 15965643, PMID 38889144, PMID 9495778]
   alpha,alpha-trehalose (located in cytosol) => beta-D-glucose (located in cytosol) + alpha-D-glucose (located in cytosol) [GO_REF:0000033, PMID 10223994, PMID 12153582, PMID 15965643, PMID 38889144, PMID 9495778]
   occurs in: cytosol [PMID 16823372]
   part of: trehalose catabolic process [GO_REF:0000033, PMID 10223994, PMID 15965643, PMID 9729425, PMID 9974219]

8. UDP-glucose 4-epimerase activity, enabled by gal10 [GO_REF:0000033, PMID 19942659]
   occurs in: cytosol [GO_REF:0000033]
   output: UDP-alpha-D-glucose(2-) (located in cytosol) [GO_REF:0000033, PMID 19942659]
   part of: beta-D-galactose catabolic process via UDP-galactose, Leloir pathway [PMID 21075050]

9. UDP-glucose 4-epimerase activity, enabled by uge1 [GO_REF:0000033, PMID 19942659]
   occurs in: cytosol [GO_REF:0000033]
   output: UDP-alpha-D-glucose(2-) (located in cytosol) [GO_REF:0000033, PMID 19942659]
   part of: beta-D-galactose catabolic process via UDP-galactose, Leloir pathway [GO:0003978]